Organism: Homo sapiens

Regulation collected from pathway and interaction resources:
- PLK2 (Serine/threonine-protein kinase PLK2) inhibits (majority of sources) or activates [this gene product] [BioGRID, HINT, HPRD, PhosphoSite, REACH, SIGNOR, Sparser, Wang, iPTMnet, phosphoELM; PMID 19889641, 22988096, 34234930, 19004816, 21050448, 22248692, 22828320, 23677647, 25009465, 25908633, 25915624, 27677932, 28592329, 28648742, 28829427, 30071902, 32192190, 33428941]
- SNCAIP (Synphilin-1) activates [this gene product] [BioGRID, HINT, HPRD, InnateDB, IntAct, Lit-BM-17, SIGNOR, Wang; PMID 11331421, 11742726, 12044636, 10319874, 15894486, 16365047, 16595633, 19762560, 14645218, 15944382, 25861987, 19224863]
- ABL1 (Tyrosine-protein kinase ABL1) activates [this gene product] [HINT, IntAct, Lit-BM-17, PhosphoSite, REACH, RLIMS-P, SIGNOR, Sparser; PMID 24412932, 27348587, 11162638, 11821392, 12893833, 26807843, 31802003, 27356045, 27833551, 29103051, 33542205]
- FYN (Tyrosine-protein kinase Fyn) activates [this gene product] [BioGRID, HINT, HPRD, HPRD-phos, NCI-PID, NetworKIN, PhosphoPoint, PhosphoSite, REACH, SPIKE, Sparser, Wang, dbPTM, iPTMnet, phosphoELM; PMID 11162638, 11078745, 15033366, 11744621, 12096713, 17570479, 17188242, 24860424, 28671665, 16713569, 12893833]
- SRC (Proto-oncogene tyrosine-protein kinase Src) activates [this gene product] [BEL-Large-Corpus, HPRD, NCI-PID, PhosphoSite, REACH, Sparser, Wang, iPTMnet, phosphoELM; PMID 11162638, 11744621, 12096713, 12893833, 11078745, 15212693, 24860424, 28671665]
- CSNK1A1 (Casein kinase I isoform alpha) activates (majority of sources) or inhibits [this gene product] [BioGRID, HINT, HPRD, PhosphoPoint, PhosphoSite, SIGNOR, Sparser, iPTMnet, phosphoELM; PMID 20203178, 10617630, 16959772, 10852916, 11813001, 24860424, 25009465]
- CSNK2A1 (Casein kinase II subunit alpha) activates (majority of sources) or inhibits [this gene product] [HINT, HPRD, HPRD-phos, NCI-PID, PhosphoNetworks, PhosphoPoint, PhosphoSite, SIGNOR, Wang, iPTMnet, phosphoELM; PMID 10617630, 15033366, 19576176, 10852916, 11813001, 14645218]
- DYRK1A (Dual specificity tyrosine-phosphorylation-regulated kinase 1A) activates [this gene product] [HPRD, PhosphoSite, REACH, SIGNOR, Sparser, iPTMnet, phosphoELM; PMID 10617630, 16959772, 18696092, 21156028, 27546826, 27567487]
- GRK5 (G protein-coupled receptor kinase 5) inhibits (majority of sources) or activates [this gene product] [BioGRID, HPRD, HPRD-phos, NCI-PID, PhosphoNetworks, PhosphoPoint, PhosphoSite, REACH, SIGNOR, Sparser, Wang, iPTMnet, phosphoELM; PMID 10852916, 10617630, 11813001, 16957079, 25915624, 26614013]
- LRRK2 (Leucine-rich repeat serine/threonine-protein kinase 2) inhibits [this gene product] [REACH, RLIMS-P, SIGNOR, Sparser, iPTMnet; PMID 19576176, 20127702, 22658533, 22924508, 24907399]
- PLK3 (Serine/threonine-protein kinase PLK3) inhibits [this gene product] [HPRD, PhosphoSite, REACH, SIGNOR, Sparser, iPTMnet, phosphoELM; PMID 19889641, 22828320, 23677647, 25009465, 26120904]
- SYK (Tyrosine-protein kinase SYK) inhibits (majority of sources) or activates [this gene product] [HPRD, HPRD-phos, Li2012, NCI-PID, PhosphoNetworks, PhosphoPoint, PhosphoSite, SIGNOR, Wang, iPTMnet, phosphoELM; PMID 11162638, 11744621, 12096713, 12893833, 11078745]
- CSNK1D (Casein kinase I isoform delta) acts on [this gene product] [HPRD, HPRD-phos, Lit-BM-17, PhosphoPoint, PhosphoSite, iPTMnet, phosphoELM; PMID 10617630, 10852916, 16618118, 25241761]
- FGR (Tyrosine-protein kinase Fgr) activates [this gene product] [HPRD, HPRD-phos, NCI-PID, PhosphoPoint, PhosphoSite, Wang, iPTMnet, phosphoELM; PMID 11162638, 11744621, 12096713, 11078745]
- GRK2 (G protein-coupled receptor kinase 2) inhibits [this gene product] [HPRD, HPRD-phos, PhosphoNetworks, PhosphoPoint, PhosphoSite, SIGNOR, Sparser, dbPTM, iPTMnet, phosphoELM; PMID 10617630, 10852916, 11813001, 31057362]
- LYN (Tyrosine-protein kinase Lyn) activates [this gene product] [HPRD, HPRD-phos, NCI-PID, PhosphoPoint, PhosphoSite, Wang, iPTMnet, phosphoELM; PMID 11162638, 11744621, 12096713, 11078745]
- NEDD4 (E3 ubiquitin-protein ligase NEDD4) inhibits [this gene product] [BioGRID, HINT, SIGNOR; PMID 34831478, 35773260, 21953697, 24831002]
- PLK1 (Serine/threonine-protein kinase PLK1) inhibits [this gene product] [HPRD, PhosphoSite, REACH, SIGNOR, Sparser, iPTMnet, phosphoELM; PMID 19004816, 19889641, 28067771, 33428941]
- PRKN (E3 ubiquitin-protein ligase parkin) inhibits (majority of sources) or activates [this gene product] [BioGRID, HPRD, KEGG, KEGG-MEDICUS, SIGNOR, SPIKE, Wang; PMID 18195004, 11588587, 12666095, 20418918]
- PTK2B (Protein-tyrosine kinase 2-beta) acts on [this gene product] [HPRD, HPRD-phos, PhosphoPoint, PhosphoSite, SIGNOR, iPTMnet, phosphoELM; PMID 11162638, 11744621, 12096713, 12893833]
- PARK7 (Parkinson disease protein 7) inhibits [this gene product] [BioGRID, HINT, Wang; PMID 15502874, 15935068, 25058424]
- SIAH1 (E3 ubiquitin-protein ligase SIAH1) activates [this gene product] [HINT, InnateDB, Wang; PMID 18065497, 18070888, 19224863]
- BLK (Tyrosine-protein kinase Blk) activates [this gene product] [NCI-PID, Wang; PMID 11078745, 12096713]
- CSNK2A2 (Casein kinase II subunit alpha') acts on [this gene product] [HPRD, HPRD-phos, PhosphoPoint, PhosphoSite, iPTMnet, phosphoELM; PMID 10617630, 10852916]
- HCK (Tyrosine-protein kinase HCK) activates [this gene product] [NCI-PID, Wang; PMID 11078745, 12096713]
- LCK (Tyrosine-protein kinase Lck) activates [this gene product] [NCI-PID, Wang; PMID 11078745, 12096713]
- MAPK1 (Mitogen-activated protein kinase 1) acts on [this gene product] [HINT, HPRD, InnateDB, NetPath, PhosphoPoint; PMID 11279280, 12121974]
- PSMC3 (26S proteasome regulatory subunit 6A) inhibits [this gene product] [BioGRID, Wang; PMID 12551928, 15591046]
- SNCB (Beta-synuclein) inhibits [this gene product] [BioGRID, HPRD, Wang; PMID 11683992, 23630590]
- TPPP (Tubulin polymerization-promoting protein) activates [this gene product] [BioGRID, IntAct, SPIKE, Wang; PMID 27671864, 17027006]
- YES1 (Tyrosine-protein kinase Yes) activates [this gene product] [NCI-PID, Wang; PMID 11078745, 12096713]
- DAPK1 (Death-associated protein kinase 1) activates [this gene product] [REACH, SIGNOR, Sparser; PMID 32624505]
- GRK6 (G protein-coupled receptor kinase 6) acts on [this gene product] [HPRD, PhosphoPoint, PhosphoSite, iPTMnet; PMID 10852916]
- GSK3B (Glycogen synthase kinase-3 beta) acts on [this gene product] [PhosphoSite, Sparser, iPTMnet; PMID 31417394]
- KLK6 (Kallikrein-6) inhibits [this gene product] [HINT, HPRD, NCI-PID, Wang; PMID 12928483]
- PPP2CA (Serine/threonine-protein phosphatase 2A catalytic subunit alpha isoform) inhibits [this gene product] [DEPOD, SIGNOR; PMID 21562258]
- PPP2CB (Serine/threonine-protein phosphatase 2A catalytic subunit beta isoform) inhibits [this gene product] [DEPOD, SIGNOR; PMID 21562258]
- PRKCE (Protein kinase C epsilon type) acts on [this gene product] [HPRD, PhosphoPoint; PMID 10407019]
- Signalling regulators without a cited paper, each acts on [this gene product]: A0A0S2Z3I6 [iPTMnet]; CAMK2A [HPRD, PhosphoSite, iPTMnet, phosphoELM]
- Signalling regulators without a cited paper, each inhibits [this gene product]: ADRM1, CAPN1, EXOC6B, HSPB1, IDE, PAAF1, POMP, PSMA1, PSMA2, PSMA3, PSMA4, PSMA5, PSMA6, PSMA7, PSMA8, PSMB1, PSMB10, PSMB11, PSMB2, PSMB3, PSMB4, PSMB5, PSMB7, PSMB8, PSMB9, PSMC1, PSMC2, PSMC4, PSMC5, PSMC6, PSMD1, PSMD10, PSMD11, PSMD12, PSMD13, PSMD14, PSMD2, PSMD3, PSMD4, PSMD5, PSMD6, PSMD7, PSMD8, PSMD9, PSME1, PSME2, PSME3, PSME4, PSMF1, RAD23B, SEM1, SKAP2, SLC10A2, TRIP12, UBE3A, UBE3C, UBQLN1, UBR1, UBXN1, UCHL5 [Wang]; UCHL1 [NCI-PID, Wang]
- Signalling regulators without a cited paper, each activates [this gene product]: CDK5, FKBP1A, JAK2, KRAS, PINK1, UBE2L3 [Wang]
- Signalling regulators without a cited paper, each activates (majority of sources) or inhibits [this gene product]: PSMB6 [Cui2007, Wang]
- GATA2 (Endothelial transcription factor GATA-2) induces transcription of [this gene product] [ExTRI, GEREDB, NTNU.Curated, PAZAR, DoRothEA confidence D; PMID 18669654, 19864173, 21699982]
- NR4A2 (Nuclear receptor subfamily 4 group A member 2) induces transcription of [this gene product] [GEREDB, GOA; PMID 18463503, 24115276]
- AR (Androgen receptor) regulates transcription of [this gene product] [HTRIdb; PMID 20610535]
- SRF (Serum response factor) induces transcription of [this gene product] [NTNU.Curated; PMID 21699982]
- TP73 (Tumor protein p73) regulates transcription of [this gene product] [HTRIdb; PMID 21245298]
- YY1 (Transcriptional repressor protein YY1) induces transcription of [this gene product] [ExTRI, NTNU.Curated; PMID 24026176]
- hsa-miR-7-5p targets the mRNA of [this gene product] [miR2Disease, miRTarBase, miRecords; PMID 19628698, 20106983]
- hsa-miR-153-3p targets the mRNA of [this gene product] [miRTarBase; PMID 20106983]
- hsa-miR-320a-3p targets the mRNA of [this gene product] [ncRDeathDB; PMID 25207598]
- Small molecules without a cited paper, each acts on [this gene product]: 31703 [CancerDrugsDB]
- Phosphorylation at Ser9 by GRK6 [HPRD, KEA; PMID 10852916]
- Phosphorylation at Tyr39 by ABL1 [PhosphoSite, REACH, RLIMS-P, SIGNOR, Sparser; PMID 24412932, 27348587, 27356045, 27833551, 29103051, 33542205]
- Phosphorylation at Ser87 by DYRK1A [HPRD, KEA, PhosphoSite, REACH, SIGNOR, Sparser, phosphoELM; PMID 10617630, 16959772, 18696092, 21156028, 27546826, 27567487]; CSNK1A1 [PhosphoSite, SIGNOR; PMID 10617630]; CSNK2A1 [SIGNOR; PMID 10617630]
- Phosphorylation at Tyr108 by SYK [HPRD, KEA; PMID 11744621]
- Phosphorylation at Tyr125 by FYN [HPRD, NCI-PID, PhosphoSite, REACH, Sparser, dbPTM, phosphoELM; PMID 11162638, 11744621, 12096713, 11078745, 17188242, 24860424, 28671665, 12893833]; SRC [BEL-Large-Corpus, HPRD, KEA, NCI-PID, PhosphoSite, REACH, Sparser, phosphoELM; PMID 11162638, 11744621, 12096713, 12893833, 11078745, 15212693, 24860424, 28671665]; SYK [HPRD, KEA, NCI-PID, PhosphoSite, SIGNOR, phosphoELM; PMID 11162638, 11744621, 12096713, 12893833]; PTK2B [HPRD, KEA, PhosphoSite, SIGNOR, phosphoELM; PMID 11162638, 11744621, 12096713, 12893833]; FGR [HPRD, NCI-PID, PhosphoSite, phosphoELM; PMID 11162638, 11744621, 12096713, 11078745]; LYN [HPRD, NCI-PID, PhosphoSite, phosphoELM; PMID 11162638, 11744621, 12096713, 11078745]; ABL1 [PhosphoSite, REACH, Sparser; PMID 27356045, 29103051]
- Dephosphorylation at Ser129 by PPP2CB [DEPOD, SIGNOR; PMID 21562258]; PPP2CA [DEPOD, SIGNOR; PMID 21562258]
- Phosphorylation at Ser129 by PLK2 [HPRD, PhosphoSite, REACH, SIGNOR, Sparser, phosphoELM; PMID 19004816, 19889641, 21050448, 22248692, 22828320, 23677647, 25009465, 25908633, 25915624, 27677932, 28592329, 28648742, 28829427, 30071902, 32192190, 33428941]; GRK5 [HPRD, KEA, NCI-PID, PhosphoSite, REACH, SIGNOR, Sparser, phosphoELM; PMID 10617630, 10852916, 11813001, 16957079, 25915624, 26614013]; CSNK1A1 [HPRD, KEA, PhosphoSite, SIGNOR, Sparser, phosphoELM; PMID 10617630, 10852916, 11813001, 24860424, 25009465]; PLK3 [HPRD, PhosphoSite, REACH, SIGNOR, Sparser, phosphoELM; PMID 19889641, 22828320, 23677647, 25009465, 26120904]; LRRK2 [REACH, RLIMS-P, SIGNOR, Sparser; PMID 19576176, 20127702, 22658533, 22924508, 24907399]; GRK2 [HPRD, KEA, PhosphoSite, SIGNOR, Sparser, dbPTM, phosphoELM; PMID 10617630, 10852916, 11813001, 31057362]; CSNK2A1 [HPRD, KEA, NCI-PID, PhosphoSite, SIGNOR, phosphoELM; PMID 10617630, 10852916, 11813001, 14645218]; PLK1 [HPRD, PhosphoSite, REACH, SIGNOR, Sparser, phosphoELM; PMID 19004816, 19889641, 28067771, 33428941]; CSNK2A2 [HPRD, PhosphoSite, phosphoELM; PMID 10617630, 10852916]; CSNK1D [HPRD, PhosphoSite, phosphoELM; PMID 10617630, 10852916]; PPP2CB [SIGNOR; PMID 21562258]; DAPK1 [REACH, SIGNOR, Sparser; PMID 32624505]; PPP2CA [SIGNOR; PMID 21562258]; GSK3B [PhosphoSite, Sparser; PMID 31417394]; CAMK2A [HPRD, PhosphoSite, phosphoELM]
- Phosphorylation at Tyr133 by SYK [HPRD, KEA, NCI-PID, PhosphoSite, SIGNOR, phosphoELM; PMID 11744621]
- Phosphorylation at Tyr136 by SYK [HPRD, KEA, Li2012, NCI-PID, PhosphoSite, SIGNOR, phosphoELM; PMID 11744621]
- Binding partners, no direction known: APOA1 [HINT, IntAct; PMID 28887769, 31270237]; APOE [HINT, IntAct; PMID 26921451, 28887769, 31270237]; APP [BioGRID, HINT, HPRD, IntAct, Lit-BM-17; PMID 7568089, 9163350, 18769546, 21832049, 25241761, 32814053]; BAX [HINT, IntAct; PMID 11742726, 25241761, 32814053]; CALM1 [BioGRID, HINT, HPRD; PMID 12358748, 12610000, 23607618]; CLU [BioGRID, HINT, IntAct; PMID 33003328, 28887769, 31270237]; CRYAB [HINT, Lit-BM-17; PMID 15236975, 20197038, 21905118, 32430178]; CYCS [HPRD, SPIKE; PMID 10506125, 16713569]; EGFR [HINT, Lit-BM-17; PMID 24658140, 25402006]; ELK1 [HPRD, InnateDB; PMID 11279280]; ENSA [BioGRID, HINT; PMID 17893145, 18973346]; GAPDH [BioGRID, HINT, Lit-BM-17; PMID 15673432, 21900206]; GBA1 [BioGRID, HINT; PMID 23266198, 21653695]; HSPA1A [IntAct, Lit-BM-17, Wang; PMID 19875982, 21985244]; HSPA1B [HINT, IntAct, Lit-BM-17, Wang; PMID 19875982, 21985244]; HSPA4 [BioGRID, HINT; PMID 14711827, 17010992, 21832061, 21985244]; HSPA8 [BioGRID, HINT; PMID 22843682, 21832061, 22776201]; KAT7 [Cui2007, Wang]; MAP1B [BioGRID, HPRD; PMID 10764738]; MT-CO3 [HPRD, Lit-BM-17; PMID 12059041]; SIAH2 [HINT, InnateDB; PMID 15064394, 18070888, 19224863, 22065755]; SLC6A3 [HINT, HPRD, Lit-BM-17, Wang; PMID 11292651, 12672538, 14550771, 22163275, 14756560, 16216085]; [this gene product] [BioGRID, DIP, HINT, IntAct, Lit-BM-17, NetPath; PMID 11502187, 12928483, 18055555, 18179253, 18221373, 18505736, 22710962, 25484190, 27341336, 33444530, 37242709, 15502874, 25643172, 27018801, 16330551, 16764865, 18550842, 18614564, 19745811, 19875982, 21358815, 22119730, 22854022, 23927048, 24374342, 24983211, 25058424, 25555914, 25617759, 29969391, 30065316, 30190461, 31270237, 31295458, 31695184, 31815671, 32015135, 32203130, 32430178, 32457390, 32461689, 32737160, 33548114, 33972418, 34408321, 34452994, 34716315, 34860005, 36357403, 36513068, 36711931, 36794997, 36847833, 36871760, 38347213, 38428032, 38538591, 38567991, 21443877, 24895406, 25732184, 19651786, 20849899, 11279280]; SPTBN1 [BioGRID, HINT; PMID 18614564, 22771809]; STUB1 [HINT, Wang; PMID 21358815, 32430178]; TOR1A [BioGRID, HPRD, Wang; PMID 11438481]; UBB [Cui2007, HPRD, Wang; PMID 11603807]; UBC [BioGRID, HINT, Lit-BM-17; PMID 11603807, 18070888, 19224863, 21358815, 19651786]; YWHAH [HPRD, IntAct, Lit-BM-17; PMID 16096643, 24895406, 32814053]

Intercellular roles and location: extracellular, intracellular, ligand, secreted
SIGNOR pathways: Neurotransmitters release; Parkinson
NetPath pathways: Epidermal growth factor receptor (EGFR)

Target: SNCA
Identifier: P37840
Protein name: Alpha-synuclein